Organism: Homo sapiens
Source: CORUM
Cell line: HEK293T cells
Purification: anti tag coimmunoprecipitation
Reference: PMID 28487378

Subunits (4):
- IKBKE (inhibitor of nuclear factor kappa B kinase subunit epsilon): Inhibitor of nuclear factor kappa-B kinase subunit epsilon
- IRF3 (interferon regulatory factor 3): Interferon regulatory factor 3
- TANK (TRAF family member associated NFKB activator): TRAF family member-associated NF-kappa-B activator
- TBK1 (TANK binding kinase 1): Serine/threonine-protein kinase TBK1

Complex: IKBKE-IRF3-TANK-TBK1 complex
Viruses have evolved several strategies to evade the immune system of the host. Encephalomyocarditis virus protein 3C inhibits type I IFN signaling by disrupting the formation of the TANK-TBK1-IKKepsilon-IRF3 complex.
Synonyms: TBK1-IKKepsilon-TANK-IRF3 complex
Functions: pattern recognition receptor signaling pathway; modulation by virus of host process; positive regulation of type I interferon production; RIG-I signaling pathway; innate immune response; defense response to virus
